Sodium/proton exchanger complex, NHE3-CHP3 variant
Organism: Homo sapiens
Complex Portal accession: CPX-26474
Assembly: Heterotetramer

Electroneutral ATP-dependent, secondary active transporter present in the basolateral plasma membrane of polarized epithelia where it mediates the exchange of extracellular Na+ for intracellular H+ thus maintaining a neutral intracellular pH and cell volume.

Properties: The SLC9A3 molecules form a symmetrical dimer, linking via a region of their transmembrane domains. The two CHP3 molecules reside at opposite ends of the SLC9A3 dimer. When transitioning between on outward and inward state, the SLC9A3 dimerization domain remains fixed in position while the core domain undergoes up and down movement across the membrane.

Gene Ontology: cation-transporting ATPase complex (GO:0090533); basolateral plasma membrane (GO:0016323); sodium:proton antiporter activity (GO:0015385); intracellular sodium ion homeostasis (GO:0006883); regulation of intracellular pH (GO:0051453)

Components:
SLC9A3 (Sodium/hydrogen exchanger 3, UniProt P48764), 2 copies
TESC (Calcineurin B homologous protein 3, UniProt Q96BS2), 2 copies

Rhea reactions: RHEA:29419
Evidence: biological system reconstruction evidence based on paralogy evidence used in manual assertion (ECO:0005546)
References: PMID 35613257